Reaction: NADH (MNXM10) + acetyl-CoA (MNXM1104266) + (7Z,10Z,13Z,16Z,19Z)-docosapentaenoyl-CoA (MNXM1104511) + H(+) (MNXM1) + H2O2 (MNXM732620) = (9Z,12Z,15Z,18Z,21Z)-tetracosapentaenoyl-CoA (MNXM1104016) + CoA (MNXM727276) + O2 (MNXM735438) + NAD(+) (MNXM8) + H2O (WATER)
Mass and charge balanced.
Compounds:
- NADH (MNXM10; chebi:57945), C21H27N7O14P2, charge -2, SMILES NC(=O)C1=CN([C@@H]2O[C@H](COP(=O)([O-])OP(=O)([O-])OC[C@H]3O[C@@H](N4C=NC5=C4N=CN=C5N)[C@H](O)[C@@H]3O)[C@@H](O)[C@H]2O)C=CC1
- acetyl-CoA (MNXM1104266; chebi:57288), C23H34N7O17P3S, charge -4, SMILES CC(=O)SCCNC(=O)CCNC(=O)[C@H](O)C(C)(C)COP(=O)([O-])OP(=O)([O-])OC[C@H]1O[C@@H](N2C=NC3=C2N=CN=C3N)[C@H](O)[C@@H]1OP(=O)([O-])[O-]
- (7Z,10Z,13Z,16Z,19Z)-docosapentaenoyl-CoA (MNXM1104511; chebi:73870), C43H64N7O17P3S, charge -4, SMILES CC/C=C\C/C=C\C/C=C\C/C=C\C/C=C\CCCCCC(=O)SCCNC(=O)CCNC(=O)[C@H](O)C(C)(C)COP(=O)([O-])OP(=O)([O-])OC[C@H]1O[C@@H](N2C=NC3=C2N=CN=C3N)[C@H](O)[C@@H]1OP(=O)([O-])[O-]
- H(+) (MNXM1; mnx:PROTON), H, charge 1, SMILES [H+]
- H2O2 (MNXM732620; chebi:16240), H2O2, charge 0, SMILES [H]OO[H]
- (9Z,12Z,15Z,18Z,21Z)-tetracosapentaenoyl-CoA (MNXM1104016; chebi:74083), C45H68N7O17P3S, charge -4, SMILES CC/C=C\C/C=C\C/C=C\C/C=C\C/C=C\CCCCCCCC(=O)SCCNC(=O)CCNC(=O)[C@H](O)C(C)(C)COP(=O)([O-])OP(=O)([O-])OC[C@H]1O[C@@H](N2C=NC3=C2N=CN=C3N)[C@H](O)[C@@H]1OP(=O)([O-])[O-]
- CoA (MNXM727276; chebi:57287), C21H32N7O16P3S, charge -4, SMILES CC(C)(COP(=O)([O-])OP(=O)([O-])OC[C@H]1O[C@@H](N2C=NC3=C2N=CN=C3N)[C@H](O)[C@@H]1OP(=O)([O-])[O-])[C@@H](O)C(=O)NCCC(=O)NCCS
- O2 (MNXM735438; chebi:15379), O2, charge 0, SMILES O=O
- NAD(+) (MNXM8; chebi:57540), C21H26N7O14P2, charge -1, SMILES NC(=O)C1=CC=C[N+]([C@@H]2O[C@H](COP(=O)([O-])OP(=O)([O-])OC[C@H]3O[C@@H](N4C=NC5=C4N=CN=C5N)[C@H](O)[C@@H]3O)[C@@H](O)[C@H]2O)=C1
- H2O (WATER; mnx:WATER), H2O, charge 0, SMILES [H]O[H]

The same reaction in each source database:
- BiGG: Acetyl-CoA + Hydrogen peroxide + H+ + Nicotinamide adenine dinucleotide - reduced + Clupanodonyl CoA = Coenzyme A + H2O H2O + Nicotinamide adenine dinucleotide + O2 O2 + Tetracosapentaenoyl coenzyme A, n-3
- VMH: Nicotinamide adenine dinucleotide + Coenzyme A + O2 + Water + tetracosapentaenoyl coenzyme A, n-3 => h + Nicotinamide adenine dinucleotide - reduced + Acetyl-CoA + Hydrogen peroxide + clupanodonyl CoA

Names: Beta oxidation of long chain fatty acid

Source identifiers: BiGG FAOXC2452253x, VMH FAOXC2452253x
MetaNetX MNXR99364
